SEC13 (SEC13 homolog (S. cerevisiae))
Signalling relations curated in SPIKE. Organism: Homo sapiens.

Interacts with: SEC16B (Y2H) [PMID 16189514, 17145710]; EGFR (Y2H) [PMID 17145710]; HLA-B (IP) [PMID 17353931]; SEC31A [PMID 18692470]; EIF6 (IP) [PMID 17353931]; TAB2 (Y2H) [PMID 14743216, 17145710]; WDR44 (IP) [PMID 16189514]